MNXR101787: Mycolic-Acid-Condensation

Reaction: CO2 (MNXM13) + CoA (MNXM727276) + AMP (MNXM728294) + Methoxy mycolate (1 cyclopropanated ring) (MNXM7521) = Carboxy hexacosanoyl-CoA (MNXM2219) + Cyclopropanated methyl hydroxy methoxy meroacid AMP (1 cyclopropane ring) (MNXM7229) + 2 H2O (WATER)
Not balanced or not checked.
Compounds:
- CO2 (MNXM13; chebi:16526), CO2, charge 0, SMILES O=C=O
- CoA (MNXM727276; chebi:57287), C21H32N7O16P3S, charge -4, SMILES CC(C)(COP(=O)([O-])OP(=O)([O-])OC[C@H]1O[C@@H](N2C=NC3=C2N=CN=C3N)[C@H](O)[C@@H]1OP(=O)([O-])[O-])[C@@H](O)C(=O)NCCC(=O)NCCS
- AMP (MNXM728294; chebi:456215), C10H12N5O7P, charge -2, SMILES NC1=NC=NC2=C1N=CN2[C@@H]1O[C@H](COP(=O)([O-])[O-])[C@@H](O)[C@H]1O
- Methoxy mycolate (1 cyclopropanated ring) (MNXM7521; biggM:mmmycolate)
- Carboxy hexacosanoyl-CoA (MNXM2219; biggM:chexccoa)
- Cyclopropanated methyl hydroxy methoxy meroacid AMP (1 cyclopropane ring) (MNXM7229; biggM:mmmeroacidcyc1AMP)
- H2O (WATER; mnx:WATER), H2O, charge 0, SMILES [H]O[H]

The same reaction in each source database:
- BiGG MYCON4: AMP C10H12N5O7P + CO2 CO2 + Coenzyme A + 2 H+ + Methoxy mycolate (1 cyclopropanated ring) = 2 H2O H2O + Carboxy hexacosanoyl-CoA + Cyclopropanated methyl hydroxy methoxy meroacid AMP (1 cyclopropane ring)
- ModelSEED rxn10657 (Mycolic-Acid-Condensation; MYCON4; Mycolic Acid Condensation): 2 H2O + carboxy hexacosanoyl-CoA + cyclopropanated methyl hydroxy methoxy meroacid AMP (1 cyclopropane ring) = CoA + CO2 + AMP + 2 H+ + methoxy mycolate (1 cyclopropanated ring)
